Cholesterol
Oreochromis niloticus, Comparative Toxicogenomics Database, MeSH D002784

Effects on cell and tissue processes:
- [Copper Sulfate affects cholesterol homeostasis] which results in increased abundance of Cholesterol, in Serum (PMID 21229307)
- [cypermethrin affects cholesterol homeostasis] which results in increased abundance of Cholesterol, in Serum (PMID 21229307)
- [lead nitrate affects cholesterol homeostasis] which results in increased abundance of Cholesterol, in Serum (PMID 21229307)
